A KEGG ortholog group

## Diseases
- Microphthalmia (H01027)
- Retinal dystrophy, iris coloboma, and comedogenic acne syndrome (H02291)

## Functional classification
- KEGG Orthology (KO) > Brite Hierarchies > Protein families: signaling and cellular processes > Exosome
- Exosome > Exosomal proteins > Exosomal proteins of other body fluids (saliva and urine)

Name of this ortholog: retinol-binding protein 4
KEGG ortholog K18271
Symbol: RBP4

## Genes in model organisms
- Homo sapiens (human): RBP4
- Mus musculus (house mouse): Rbp4
- Rattus norvegicus (rat): Rbp4
- Danio rerio (zebrafish): rbp4, rbp4l

## Cross-references
- GO: 0016918 0019841 0034632

## References
- Cukras C et al. Exome analysis identified a novel mutation in the RBP4 gene in a consanguineous pedigree with retinal dystrophy and developmental abnormalities. PLoS One 7:e50205 (2012) doi:10.1371/journal.pone.0050205
